Development of allergic inflammation
The development of allergic inflammation. Stephen J. Galli, et al. Nature. ;454(7203):445-454. PMC3573758, F2

Crosslinking of FcεRI-bound IgE with antigen induces aggregation of two or more FcεRI molecules and activates the protein tyrosine kinases LYN and FYN. LYN, in turn, phosphorylates the immunoreceptor tyrosine-based activation motifs (ITAMs) in FcεRI and activates the protein tyrosine kinase SYK (after SYK has bound to an ITAM). FYN phosphorylates the adaptor GAB2, activating the phosphatidylinositol-3-OH kinase (PI(3)K) pathway. LYN and SYK phosphorylate many adaptor molecules (such as LAT, not shown) and enzymes, thereby regulating the activation of the RAS–MAPK (mitogen-activated protein kinase), phospholipase C-γ (PLC-γ) and PI(3)K pathways, as well as other pathways. (LYN also can negatively regulate FYN activity.) The RAS–MAPK pathway — a protein-kinase cascade that involves RAS, RAF, MEK and ERK — activates transcription factors (thereby regulating the synthesis of protein mediators) and activates PLA2, which participates in arachidonic acid metabolism (thereby regulating the production of lipid-derived mediators). PLC-γ activation regulates calcium (Ca2+) responses, by generating inositol-1,4,5-trisphosphate (InsP3), and protein kinase C (PKC) activation, by generating diacylglycerol (DAG). The PI(3)K product phosphatidylinositol-3,4,5-trisphosphate (PtdIns(3,4,5)P3) is an important lipid mediator that regulates the formation of other lipid mediators, such as DAG and sphingosine 1-phosphate (S1P), and the activity of various enzymes, such as Bruton’s tyrosine kinase (BTK) and AKT. FcεRI can be induced to co-aggregate with FcγRIIB (a low-affinity receptor for IgG), for example when IgE and IgG1 are bound to the same antigen. This process inhibits FcεRI signalling events, and therefore mast-cell activation and product secretion, through the LYN-mediated phosphorylation of the FcγRIIB ITIM (immunoreceptor tyrosine-based inhibitory motif) and the recruitment of the inositol phosphatase SHIP1 (which catalyses the hydrolysis of PtdIns(3,4,5)P3 to PtdIns(3,4)P2) (not shown). Some arrows do not indicate direct interactions or targets. NF-κB, nuclear factor-κB; SPHK1, sphingosine kinase 1.

Candidate Homo sapiens genes, from OCR of the figure and alias matching: BTK, SPHK1, LYN, FYN, SYK, GAB2
